Ligand: compound 4e [PMID: 35546685]
Type: synthetic organic

Targets:
mitogen-activated protein kinase 11 [MAPK11] (inhibitor, inhibition; pIC50 9.7; human; PMID 35546685)
mitogen-activated protein kinase 12 [MAPK12] (inhibitor, inhibition; pIC50 6.0; human; PMID 35546685)
mitogen-activated protein kinase 13 [MAPK13] (inhibitor, inhibition; pIC50 5.4; human; PMID 35546685)
mitogen-activated protein kinase 14 [MAPK14] (inhibitor, inhibition; pIC50 10.0; human; PMID 35546685)